Docosahexaenoate Biosynthesis

ModelSEED biochemistry holds 20 reactions in this class.

Broader classes: Polyunsaturated Fatty Acid Biosynthesis; Unsaturated Fatty Acid Biosynthesis; Fatty Acid Biosynthesis; Fatty Acid and Lipid Biosynthesis

Pathways whose reactions all fall in this class (4):
- docosahexaenoate biosynthesis I (lower eukaryotes) (8 reactions)
- docosahexaenoate biosynthesis II (bacteria) (1 reactions)
- docosahexaenoate biosynthesis III (6-desaturase, mammals) (14 reactions)
- docosahexaenoate biosynthesis IV (4-desaturase, mammals) (6 reactions)